A KEGG ortholog group

Functional classification:
KEGG Orthology (KO) > Brite Hierarchies > Protein families: signaling and cellular processes > Cilium and associated proteins
Cilium and associated proteins > Motile cilia and associated proteins > Other motile cilia associated proteins

The ortholog described above: ciliary microtubule inner protein 2C
KEGG ortholog K28112
Symbol: CIMIP2C, FAM166C

Genes in model organisms:
Homo sapiens (human): CIMIP2C
Mus musculus (house mouse): Cimip2c
Rattus norvegicus (rat): Cimip2c
Danio rerio (zebrafish): cimip2c

References:
Gui M et al. SPACA9 is a lumenal protein of human ciliary singlet and doublet microtubules. Proc Natl Acad Sci U S A 119:e2207605119 (2022) PMID:36191189
